Pathway: urea degradation
Organism: Actinobacillus pleuropneumoniae serotype 5b (strain L20)

Class: Nitrogen metabolism

Sub-pathway: CO(2) and NH(3) from urea (urease route)
Step 1 of 1: Urease subunit gamma, gene ureA (APL_1618), UniProt A3N2R6, EC 3.5.1.5
  urea + 2 H2O + H(+) = hydrogencarbonate + 2 NH4(+) [RHEA:20557]
  Location: Cytoplasm
  Evidence for the pathway: by sequence model
Step 1 of 1: Urease subunit beta, gene ureB (APL_1617), UniProt A3N2R5, EC 3.5.1.5
  urea + 2 H2O + H(+) = hydrogencarbonate + 2 NH4(+) [RHEA:20557]
  Location: Cytoplasm
  Evidence for the pathway: by sequence model
Step 1 of 1: Urease subunit alpha, gene ureC (APL_1616), UniProt A3N2R4, EC 3.5.1.5
  urea + 2 H2O + H(+) = hydrogencarbonate + 2 NH4(+) [RHEA:20557]
  Cofactors: Ni cation
  Location: Cytoplasm
  Evidence for the pathway: by sequence model
